MNXR184270: reaction in the MetaNetX namespace

Reaction: Reduced flavin + O2 + N-hydroxy-L-dihomomethionine = Flavin + N,N-dihydroxy-L-dihomomethionine + H2O
Not balanced or not checked.

The same reaction in each source database:
- ModelSEED rxn41841: O2 + Reduced flavin + N-hydroxydihomomethionine = H2O + H+ + Flavin + N,N-dihydroxydihomomethionine
